GAS2 (SGD:S000004335)
Organism: Saccharomyces cerevisiae S288C
Type: Gene Ontology causal activity model

Annotated activities:
- GAS2 has 1,3-beta-glucanosyltransferase activity [direct assay: PMID 17397106]
- GAS2 acts in ascospore wall assembly [mutant phenotype: PMID 17189486]
Other statements:
- GAS2 (located in cytoplasm) [high throughput direct assay: PMID 14562095]
- GAS2 (located in fungal-type vacuole) [high throughput direct assay: PMID 26928762]